GUCY1A2: pathway-derived functional interactions
Reactome functional interaction network. Organism: Homo sapiens.

- GUCY1A2 is functionally linked, without direction, to [same complex, same reaction] GUCY1B1, GUCY1B2.
- GUCY1A2 is functionally linked, without direction, to [same reaction] GUCY1A1.